Dimethylallyl diphosphate biosynthesis in Listeria monocytogenes serotype 4b (strain F2365)

Class: Isoprenoid biosynthesis

Sub-pathway: dimethylallyl diphosphate from (2E)-4-hydroxy-3-methylbutenyl diphosphate
Step 1 of 1: 4-hydroxy-3-methylbut-2-enyl diphosphate reductase, gene ispH (LMOf2365_1470), UniProt Q71ZL9, EC 1.17.7.4
  isopentenyl diphosphate + 2 oxidized [2Fe-2S]-[ferredoxin] + H2O = (2E)-4-hydroxy-3-methylbut-2-enyl diphosphate + 2 reduced [2Fe-2S]-[ferredoxin] + 2 H(+) [RHEA:24488]
  dimethylallyl diphosphate + 2 oxidized [2Fe-2S]-[ferredoxin] + H2O = (2E)-4-hydroxy-3-methylbut-2-enyl diphosphate + 2 reduced [2Fe-2S]-[ferredoxin] + 2 H(+) [RHEA:24825]
  Cofactors: [4Fe-4S] cluster
  Function: Catalyzes the conversion of 1-hydroxy-2-methyl-2-(E)-butenyl 4-diphosphate (HMBPP) into a mixture of isopentenyl diphosphate (IPP) and dimethylallyl diphosphate (DMAPP). Acts in the terminal step of the DOXP/MEP pathway for isoprenoid precursor biosynthesis.
  Evidence for the pathway: by sequence model
